Equation: a 1,2-diacyl-sn-glycero-3-phosphocholine + H2O = phosphocholine + a 1,2-diacyl-sn-glycerol + H(+)
Left side:
- a 1,2-diacyl-sn-glycero-3-phosphocholine [1,2-diacyl-sn-glycero-3-phosphocholine]: CHEBI:57643; formula C10H18NO8PR2, charge 0; SMILES [1*]C(=O)OC[C@H](COP(=O)([O-])OCC[N+](C)(C)C)OC([2*])=O
- H2O [water]: CHEBI:15377; formula H2O, charge 0; SMILES O
Right side:
- phosphocholine [choline phosphate(1−)]: CHEBI:295975; formula C5H13NO4P, charge -1; SMILES C[N+](C)(C)CCOP(=O)([O-])[O-]
- a 1,2-diacyl-sn-glycerol [1,2-diacyl-sn-glycerol]: CHEBI:17815; formula C5H6O5R2, charge 0; SMILES [1*]C(=O)OC[C@H](CO)OC([2*])=O
- H(+) [hydron]: CHEBI:15378; formula H, charge 1; SMILES [H+]
Reaction SMILES (left to right): [1*]C(=O)OC[C@]([H])(COP(=O)([O-])OCC[N+](C)(C)C)OC([2*])=O.[H]O[H]>>C[N+](C)(C)CCOP(=O)([O-])[O-].[1*]C(=O)OC[C@H](CO)OC([2*])=O.[H+]
Status: approved, chemically balanced.
General form of 3 reaction(s):
- 1,2-dihexadecanoyl-sn-glycero-3-phosphocholine + H2O = 1,2-dihexadecanoyl-sn-glycerol + phosphocholine + H(+) (RHEA:45304)
- 1-hexadecanoyl-2-(9Z-octadecenoyl)-sn-glycero-3-phosphocholine + H2O = 1-hexadecanoyl-2-(9Z-octadecenoyl)-sn-glycerol + phosphocholine + H(+) (RHEA:78939)
- 1,2-di-(9Z-octadecenoyl)-sn-glycero-3-phosphocholine + H2O = 1,2-di-(9Z-octadecenoyl)-sn-glycerol + phosphocholine + H(+) (RHEA:78947)

Enzymes curated in Swiss-Prot (45 proteins, 26 organisms):
- Arabidopsis thaliana (Mouse-ear cress): NPC5 (Q9S816); NPC4 (Q9SRQ7; experimental; PMID:15618226)
- Homo sapiens (Human): SMPD1 (P17405; physiological direction left-to-right; experimental; PMID:25339683); SGMS1 (Q86VZ5; physiological direction left-to-right; experimental; PMID:37715942); SGMS2 (Q8NHU3; physiological direction left-to-right; experimental; PMID:39510177); PHOSPHO1 (Q8TCT1; physiological direction left-to-right; experimental; PMID:39992810)
- Listeria monocytogenes serovar 1/2a (strain ATCC BAA-679 / EGD-e): plcB (P33378; physiological direction left-to-right; experimental; PMID:1904842, PMID:37838694, PMID:8331063)
- Mycobacterium tuberculosis (strain ATCC 25618 / H37Rv): lipF (O06350; physiological direction left-to-right; experimental; PMID:18535356); plcD (P9WIA9; physiological direction left-to-right; experimental; PMID:20736081); plcC (P9WIB1; physiological direction left-to-right; experimental; PMID:20736081); plcB (P9WIB3; physiological direction left-to-right; experimental; PMID:20736081, PMID:8757862); plcA (P9WIB5; physiological direction left-to-right; experimental; PMID:20736081, PMID:8757862)
- Mycobacterium tuberculosis (strain CDC 1551 / Oshkosh): plcD (P9WIA8; physiological direction left-to-right; experimental; PMID:12100560); plcC (P9WIB0; physiological direction left-to-right; experimental; PMID:12100560); plcB (P9WIB2; physiological direction left-to-right; experimental; PMID:12100560); plcA (P9WIB4; physiological direction left-to-right; experimental; PMID:12100560); lipF (Q7D5F9; physiological direction left-to-right; by similarity)
- Bacillus cereus: plc (P09598); cerA (P33376)
- Bos taurus (Bovine): SMPD1 (Q0VD19; physiological direction left-to-right; by similarity)
- Burkholderia pseudomallei (strain K96243): plcN (Q9RGS8)
- Clostridium haemolyticum: plc (P59026)
- Clostridium novyi: plc (Q46150)
- Clostridium perfringens: plc (Q9RF12)
- Clostridium perfringens (strain 13 / Type A): plc (P0C216)
- Clostridium perfringens (strain ATCC 13124 / DSM 756 / JCM 1290 / NCIMB 6125 / NCTC 8237 / Type A): plc (Q0TV31)
- Danio rerio (Zebrafish) (Brachydanio rerio): phospho1 (Q6DBV4; physiological direction left-to-right; by similarity)
- Gallus gallus (Chicken): PHOSPHO1 (O73884; physiological direction left-to-right; by similarity); SGMS1 (Q7T3T4; physiological direction left-to-right; by similarity)
- Macaca fascicularis (Crab-eating macaque) (Cynomolgus monkey): SGMS2 (Q4R763; physiological direction left-to-right; by similarity)
- Mus musculus (Mouse): Smpd1 (Q04519; physiological direction left-to-right; by similarity); Phospho1 (Q8R2H9; physiological direction left-to-right; by similarity); Sgms1 (Q8VCQ6; physiological direction left-to-right; by similarity); Sgms2 (Q9D4B1; physiological direction left-to-right; by similarity)
- Mycobacterium bovis (strain ATCC BAA-935 / AF2122/97): plcD (P0A5R9; physiological direction left-to-right; by similarity)
- Paraclostridium bifermentans (Clostridium bifermentans): plc (P20419)
- Paraclostridium sordellii (Clostridium sordellii): plc (Q8VUZ6)
- Pseudomonas aeruginosa (strain ATCC 15692 / DSM 22644 / CIP 104116 / JCM 14847 / LMG 12228 / 1C / PRS 101 / PAO1): plcH (P06200); plcN (P15713)
- Rattus norvegicus (Rat): Sgms2 (Q4JM44; physiological direction left-to-right; by similarity); Sgms1 (Q7TSX5; physiological direction left-to-right; by similarity)
- Staphylococcus aureus: hlb (P09978)
- Staphylococcus aureus (strain COL): hlb (Q5HEI1)
- Staphylococcus aureus (strain NCTC 8325 / PS 47): hlb (Q2FWP1)
- Sus scrofa (Pig): SGMS1 (A0AAS4; physiological direction left-to-right; by similarity)

Literature: PMID:2493587, PMID:23089468, PMID:12051905, PMID:9699639, PMID:25339683, PMID:10610794, PMID:8757862

Enzyme classification: EC 3.1.4.3, phospholipase C
Gene Ontology function: GO:0034480 phosphatidylcholine phospholipase C activity
Cross-references: MetaCyc PHOSPHOLIPASE-C-RXN; KEGG R01312
Rhea entry RHEA:10604.
